MNXR102084: Oligo-1,6-glucosidase (strch2 ->strch3), extracellular

Reaction: D-maltose (MNXM1106000) + D-glucose (MNXM1364061) = Starch, structure 2 (1,6-{2[1,4-Glc], [1,4-Glc]}) (MNXM12953) + H2O (WATER)
Mass and charge balanced.

The same reaction in each source database:
- BiGG O16G2e (Oligo-1,6-glucosidase (strch2 ->strch3), extracellular): D-Glucose + Maltose C12H22O11 = H2O H2O + Starch, structure 2 (1,6-{2[1,4-Glc], [1,4-Glc]})
